microRNA: hsa-miR-4510
Species: Homo sapiens
Database: miRTarBase
Content: experimentally tested microRNA to target interactions; genes are those of the organism named

Weak evidence from HITS-CLIP, PMID 19536157 (6):
ATP6V1A, IFRD1, ING5, PRDM12, RRM2, SLC2A8

Weak evidence from HITS-CLIP, PMID 23313552 (4):
- ATXN7L3B (ataxin 7 like 3B)
- CAPZA1 (capping actin protein of muscle Z-line subunit alpha 1)
- GSN (gelsolin)
- IFNAR2 (interferon alpha and beta receptor subunit 2)

Weak evidence from HITS-CLIP, PMID 23706177 (1):
MED28

Weak evidence from HITS-CLIP, PMID 23824327 (7):
- ACTR2 (actin related protein 2)
- MORC4 (MORC family CW-type zinc finger 4)
- MRM3 (mitochondrial rRNA methyltransferase 3)
- NAV1 (neuron navigator 1)
- OMA1 (OMA1 zinc metallopeptidase)
- SCIMP (SLP adaptor and CSK interacting membrane protein)
- SLC11A1 (solute carrier family 11 member 1)

Weak evidence from HITS-CLIP, PMID 24906430 (1):
BTBD9

Weak evidence from HITS-CLIP, PMID 27418678 (3):
ACTC1, NKAIN1, ADAMTS17

Weak evidence from PAR-CLIP, PMID 20371350 (16):
- SLC7A5 (solute carrier family 7 member 5)
- HRH2 (histamine receptor H2)
- SLC27A1 (solute carrier family 27 member 1)
- GOSR1 (golgi SNAP receptor complex member 1)
- HES6 (hes family bHLH transcription factor 6)
- LRRC3C (leucine rich repeat containing 3C)
- FMNL3 (formin like 3)
- TRIM67 (tripartite motif containing 67)
- RPH3A (rabphilin 3A)
- SAMD14 (sterile alpha motif domain containing 14)
- OTUD7B (OTU deubiquitinase 7B)
- MED26 (mediator complex subunit 26)
- NCAPH (non-SMC condensin I complex subunit H)
- ATP6V1B1 (ATPase H+ transporting V1 subunit B1)
- GPR173 (G protein-coupled receptor 173)
- RRP7A (ribosomal RNA processing 7 homolog A)

Weak evidence from PAR-CLIP, PMID 21572407 (6):
- NKIRAS2 (NFKB inhibitor interacting Ras like 2)
- TRAPPC2 (trafficking protein particle complex subunit 2)
- TMEM138 (transmembrane protein 138)
- UBXN2B (UBX domain protein 2B)
- RPS6KA5 (ribosomal protein S6 kinase A5)
- DCAF7 (DDB1 and CUL4 associated factor 7)

Weak evidence from PAR-CLIP, PMID 22012620 (5):
AGK, EDA2R, RPRD2, VSTM5, ZNF385A

Weak evidence from PAR-CLIP, PMID 22100165 (10):
CDH7, HDIP1, MED30, OSBP, RAB6B, SH3BP5L, SLC25A44, SMOC1, TCN2, ZDHHC3

Weak evidence from PAR-CLIP, PMID 22291592 (3):
DYRK1B TAGLN TMEM119

Weak evidence from PAR-CLIP, PMID 23446348 (6):
- ARL5B (ARF like GTPase 5B)
- NRF1 (nuclear respiratory factor 1)
- POLR2F (RNA polymerase II, I and III subunit F)
- TMEM167A (transmembrane protein 167A)
- UBL4A (ubiquitin like 4A)
- WBP2 (WW domain binding protein 2)

Weak evidence from PAR-CLIP, PMID 23592263 (145):
ACTR3B, ADD2, AGO2, AIP, AK2, ALS2CL, ANKHD1-EIF4EBP3, ARF3, ARHGAP31, ARHGEF6, ASB16, ASTN2, ATP2A3, ATP6V1F, BCL2L1, C10orf55, C20orf96, CCND2, CD3E, CDK14, CHRDL1, CHTF8, CLSTN1, CNBP, CNOT6L,
CREB3L2, CSTF1, CTDSP2, DCX, DLX6, DNLZ, DPF1, DUSP7, EIF4EBP3, EN2, ENTPD7, EPB41L1, FAAH, FBXO44, FKBP5, G3BP1, GATA6, GATAD2A, GCDH, GFRA1, GLYR1, GPR107, GRB2, HACE1, HAP1,
HDLBP, HHIP, HLA-A, HMGA1, HOXB13, HOXB5, HOXC4, HYOU1, IGFBP4, IL2RB, IP6K1, IQSEC2, KCNA5, KCTD2, KHSRP, KIAA0513, LINC00598, LINC02691, MAT1A, MATCAP1, MIMS1, MLXIP, MRE11, MYBL1, MYH14,
NAV2, NCOR2, NDUFA5, NFAT5, NFIX, NKD1, NLGN2, NOL10, NOVA2, NRG4, NTN1, PARP11, PAX5, PDE4A, PEDS1, PEDS1-UBE2V1, PITPNM3, PLEKHG2, PNPLA6, PPFIA3, PRR12, PSMD11, PSME3, RAB5B, RAB7A,
RARA, REXO2, RNF111, RNF157, SFT2D2, SHISAL1, SIX3, SLC22A23, SLC29A1, SLC2A4, SLC35H1, SNU13, SORCS2, SP2, SRCIN1, STARD3, SUGT1, SUMO1, TBC1D25, TJP3, TLE3, TMEM37, TMEM63A, TMPRSS5, TNRC6B,
TP53, TPM2, TPM3, TRAF6, TSPYL4, TUBB2A, UBA1, UBE2S, UBE2V1, UBN2, WNT3, YAE1, ZBTB7B, ZC3H12B, ZNF134, ZNF619, ZNF70, ZNF710, ZNF740, ZXDB

Weak evidence from PAR-CLIP, PMID 23708386 (1):
- UCP2 (uncoupling protein 2)

Weak evidence from PAR-CLIP, PMID 24398324 (10):
- CCDC50 (coiled-coil domain containing 50)
- CCDC88A (coiled-coil and HOOK domain protein 88A)
- CHRM3 (cholinergic receptor muscarinic 3)
- GIGYF1 (GRB10 interacting GYF protein 1)
- HOXC6 (homeobox C6)
- IKBKG (inhibitor of nuclear factor kappa B kinase regulatory subunit gamma)
- LONRF3 (LON peptidase N-terminal domain and ring finger 3)
- MAG (myelin associated glycoprotein)
- SBK1 (SH3 domain binding kinase 1)
- ZCCHC3 (zinc finger CCHC-type containing 3)

Weak evidence from PAR-CLIP, PMID 26701625 (66):
LASP1, CAPN1, ZC3H7B, ECE1, MSN, SFN, ELFN2, NTSR1, TRIR, FGFR1, HS6ST1, UBE2D3, GTF3C1, PPP1R9B, TK1, RBM38, STX1A, HPCAL1, UNC93B1, DDR1, TMEM127, ADGRF2P, PTPA, YWHAZ, AP2M1,
NIBAN2, SRF, PGAP4, KMT2D, TRAF7, MICOS10-NBL1, FOXK1, OGDH, ARHGAP39, PPP1R13L, MKNK2, NBL1, SLC6A17, SNX11, PLXNA1, SSU72, HNRNPA0, NFE2L1, SETD5, SPEF1, DUSP14, NR1H2, UBR4, SH3BP1, CTDSP1,
TUBB, TRAPPC10, CBX2, SPRY4, IST1, S100A16, ANKRD52, LSM2, BICDL1, MLF2, SEC16A, CEBPB, H1-0, TMEM51, SENP2, NHERF1

Weak evidence from PAR-CLIP, PMID 27292025 (12):
G6PC3 SERPINA1 VSTM4 LNPEP ZIC2 RPL23A SIGLEC10 PHB2 BROX ARL6IP1 IGSF8 MARVELD1

Weak evidence from TRAP, PMID 24510096 (1):
MYC
